Organism: Homo sapiens (part 4 of 4)

Steps, 1 in all:

Step 1, continued
  TP53 P87Lfs*59: with Replacement of residues 87 to 144 by LLAPVIFCPFPENLPGQLRFPSGLLAFWDSQVCDLHVLPCPQQDVLPTGQDLPCAAVG
  TP53 P87Qfs*36: with Replacement of residues 87 to 121 by QPPPGPCHLLSLPRKPTRAATVSVWASCILGQPSL
  TP53 P92Afs*57: with Replacement of residues 92 to 147 by APVIFCPFPENLPGQLRFPSGLLAFWDSQVCDLHVLPCPQQDVLPTGQDLPCAAVG
  TP53 P92Hfs*57: with Replacement of residues 92 to 147 by HPVIFCPFPENLPGQLRFPSGLLAFWDSQVCDLHVLPCPQQDVLPTGQDLPCAAVG
  TP53 P92Vfs*55: with Replacement of residues 92 to 145 by VIFCPFPENLPGQLRFPSGLLAFWDSQVCDLHVLPCPQQDVLPTGQDLPCAAVG
  TP53 P98Lfs*25: with Replacement of residues 98 to 121 by LPRKPTRAATVSVWASCILGQPSL
  TP53 P98Yfs*26: with Replacement of residues 98 to 122 by YLPRKPTRAATVSVWASCILGQPSL
  TP53 Q100Gfs*37: with Replacement of residues 100 to 135 by GLLAFWDSQVCDLHVLPCPQQDVLPTGQDLPCAAVG
  TP53 Q100Lfs*42: with Replacement of residues 100 to 140 by LRFPSGLLAFWDSQVCDLHVLPCPQQDVLPTGQDLPCAAVG
  TP53 Q100Rfs*23: with Replacement of residues 100 to 121 by RKPTRAATVSVWASCILGQPSL
  TP53 Q100Sfs*54: with Replacement of residues 100 to 152 by SSVPFPENLPGQLRFPSGLLAFWDSQVCDLHVLPCPQQDVLPTGQDLPCAAVG
  TP53 Q104Afs*18: with Replacement of residues 104 to 120 by AATVSVWASCILGQPSL
  TP53 Q104Pfs*45: with Replacement of residues 104 to 147 by PGQLRFPSGLLAFWDSQVCDLHVLPCPQQDVLPTGQDLPCAAVG
  TP53 Q104Rfs*19: with Replacement of residues 104 to 121 by RAATVSVWASCILGQPSL
  TP53 Q136Hfs*34: with Replacement of residues 136 to 168 by HWPRPALCSCGLIPHPRPAPASAPWPSTSSHST
  TP53 Q136Nfs*34: with Replacement of residues 136 to 168 by NWPRPALCSCGLIPHPRPAPASAPWPSTSSHST
  TP53 Q136Pfs*13: with Replacement of residues 136 to 147 by PTGQDLPCAAVG
  TP53 Q136Pfs*30: with Replacement of residues 136 to 164 by PALCSCGLIPHPRPAPASAPWPSTSSHST
  TP53 Q136Sfs*13: with Replacement of residues 136 to 147 by STGQDLPCAAVG
  TP53 Q136Sfs*26: with Replacement of residues 136 to 160 by SCGLIPHPRPAPASAPWPSTSSHST
  TP53 Q136Wfs*33: with Replacement of residues 136 to 167 by WPRPALCSCGLIPHPRPAPASAPWPSTSSHST
  TP53 Q144Afs*16: with Replacement of residues 144 to 158 by APASAPWPSTSSHST
  TP53 Q144Afs*4: with Replacement of residues 144 to 146 by AVG
  TP53 Q144Afs*5: with Replacement of residues 144 to 147 by AAVG
  TP53 Q144Cfs*25: with Replacement of residues 144 to 167 by CGLIPHPRPAPASAPWPSTSSHST
  TP53 Q144Ffs*32: with Replacement of residues 144 to 174 by FHTPARHPRPRHGHLQAVTAHDGGCEALPPP
  TP53 Q144Gfs*2: with Replacement of residues 144 to 144 by G
  TP53 Q144Hfs*26: with Replacement of residues 144 to 168 by HPRPRHGHLQAVTAHDGGCEALPPP
  TP53 Q144Hfs*4: with Replacement of residues 144 to 146 by HVG
  TP53 Q144Pfs*5: with Replacement of residues 144 to 147 by PAVG
  TP53 Q144Rfs*26: with Replacement of residues 144 to 168 by RCGLIPHPRPAPASAPWPSTSSHST
  TP53 Q144Sfs*26: with Replacement of residues 144 to 168 by SCGLIPHPRPAPASAPWPSTSSHST
  TP53 Q165Afs*6: with Replacement of residues 165 to 169 by ALPPP
  TP53 Q165Hfs*17: with Replacement of residues 165 to 180 by HAVTAHDGGCEALPPP
  TP53 Q165Hfs*4: with Replacement of residues 165 to 167 by HST
  TP53 Q165Hfs*5: with Replacement of residues 165 to 168 by HHST
  TP53 Q165Sfs*5: with Replacement of residues 165 to 168 by SHST
  TP53 Q167Afs*13: with Replacement of residues 167 to 178 by AHDGGCEALPPP
  TP53 Q167Hfs*12: with Replacement of residues 167 to 177 by HDGGCEALPPP
  TP53 Q167Hfs*3: with Replacement of residues 167 to 168 by HT
  TP53 Q167Hfs*4: with Replacement of residues 167 to 169 by HST
  TP53 Q167Lfs*2: with Replacement of residues 167 to 167 by L
  TP53 Q167Nfs*4: with Replacement of residues 167 to 169 by NST
  TP53 Q167Rfs*3: with Replacement of residues 167 to 168 by RT
  TP53 Q167Sfs*3: with Replacement of residues 167 to 168 by ST
  TP53 Q167Tfs*14: with Replacement of residues 167 to 179 by TAHDGGCEALPPP
  TP53 Q16Rfs*28: with Replacement of residues 16 to 42 by RKHFQTYGNYFLKTTFCPPCRPKQWMI
  TP53 Q192Afs*16: with Replacement of residues 192 to 206 by ASYPSGRKFACGVFG
  TP53 Q192Pfs*17: with Replacement of residues 192 to 207 by PASYPSGRKFACGVFG
  TP53 Q192Sfs*55: with Replacement of residues 192 to 245 by SILSEWKEICVWSIWMTETLFDIVWWCPMSRLRLALTVPPSTTTTCVTVPAWAA
  TP53 Q317Afs*19: with Replacement of residues 317 to 334 by AKEETTGWRIFHPSDPWA
  TP53 Q317Hfs*28: with Replacement of residues 317 to 343 by HQRRNHWMENISPFRSVGVSASRCSES
  TP53 Q317Pfs*20: with Replacement of residues 317 to 335 by PAKEETTGWRIFHPSDPWA
  TP53 Q317Rfs*28: with Replacement of residues 317 to 343 by RQRRNHWMENISPFRSVGVSASRCSES
  TP53 Q317Sfs*28: with Replacement of residues 317 to 343 by SQRRNHWMENISPFRSVGVSASRCSES
  TP53 Q38Kfs*6: with Replacement of residues 38 to 42 by KQWMI
  TP53 Q38Sfs*4: with Replacement of residues 38 to 40 by SNG
  TP53 Q38Wfs*4: with Replacement of residues 38 to 40 by WMI
  TP53 Q52Hfs*71: with Replacement of residues 52 to 121 by HGSLKTQVQMKLPECQRLLPPWPLHQQLLHRRPLHQPPPGPCHLLSLPRKPTRAATVSVWASCILGQPSL
  TP53 Q52Kfs*67: with Replacement of residues 52 to 117 by KTQVQMKLPECQRLLPPWPLHQQLLHRRPLHQPPPGPCHLLSLPRKPTRAATVSVWASCILGQPSL
  TP53 Q52Lfs*68: with Replacement of residues 52 to 118 by LKTQVQMKLPECQRLLPPWPLHQQLLHRRPLHQPPPGPCHLLSLPRKPTRAATVSVWASCILGQPSL
  TP53 Q52Lfs*73: with Replacement of residues 52 to 123 by LNNGSLKTQVQMKLPECQRLLPPWPLHQQLLHRRPLHQPPPGPCHLLSLPRKPTRAATVSVWASCILGQPSL
  TP53 Q52Nfs*71: with Replacement of residues 52 to 121 by NGSLKTQVQMKLPECQRLLPPWPLHQQLLHRRPLHQPPPGPCHLLSLPRKPTRAATVSVWASCILGQPSL
  TP53 Q52Pfs*5: with Replacement of residues 52 to 55 by PMVH
  TP53 R110Lfs*13: with Replacement of residues 110 to 121 by LWASCILGQPSL
  TP53 R110Pfs*14: with Replacement of residues 110 to 122 by PVWASCILGQPSL
  TP53 R110Pfs*39: with Replacement of residues 110 to 147 by PSGLLAFWDSQVCDLHVLPCPQQDVLPTGQDLPCAAVG
  TP53 R110Qfs*15: with Replacement of residues 110 to 123 by QTVWASCILGQPSL
  TP53 R110Sfs*14: with Replacement of residues 110 to 122 by SVWASCILGQPSL
  TP53 R110Vfs*13: with Replacement of residues 110 to 121 by VWASCILGQPSL
  TP53 R110Wfs*12: with Replacement of residues 110 to 120 by WASCILGQPSL
  TP53 R156Afs*12: with Replacement of residues 156 to 166 by ASWPSTSSHST
  TP53 R156Afs*14: with Replacement of residues 156 to 168 by ASAPWPSTSSHST
  TP53 R156Hfs*26: with Replacement of residues 156 to 180 by HPRPRHGHLQAVTAHDGGCEALPPP
  TP53 R156Lfs*18: with Replacement of residues 156 to 172 by LQAVTAHDGGCEALPPP
  TP53 R156Lfs*25: with Replacement of residues 156 to 179 by LRPRHGHLQAVTAHDGGCEALPPP
  TP53 R156Pfs*14: with Replacement of residues 156 to 168 by PSAPWPSTSSHST
  TP53 R156Pfs*25: with Replacement of residues 156 to 179 by PRPRHGHLQAVTAHDGGCEALPPP
  TP53 R156Sfs*8: with Replacement of residues 156 to 162 by STSSHST
  TP53 R158Afs*12: with Replacement of residues 158 to 168 by APWPSTSSHST
  TP53 R158Hfs*21: with Replacement of residues 158 to 177 by HGHLQAVTAHDGGCEALPPP
  TP53 R158Pfs*11: with Replacement of residues 158 to 167 by PWPSTSSHST
  TP53 R158Pfs*12: with Replacement of residues 158 to 168 by PPWPSTSSHST
  TP53 R158Sfs*23: with Replacement of residues 158 to 179 by SRHGHLQAVTAHDGGCEALPPP
  TP53 R158Sfs*8: with Replacement of residues 158 to 164 by STSSHST
  TP53 R174Gfs*73: with Replacement of residues 174 to 245 by GAAPTMSAAQIAMVWPLLSILSEWKEICVWSIWMTETLFDIVWWCPMSRLRLALTVPPSTTTTCVTVPAWAA
  TP53 R174Kfs*24: with Replacement of residues 174 to 196 by KRWSGPSSASYPSGRKFACGVFG
  TP53 R174Mfs*68: with Replacement of residues 174 to 240 by MSAAQIAMVWPLLSILSEWKEICVWSIWMTETLFDIVWWCPMSRLRLALTVPPSTTTTCVTVPAWAA
  TP53 R174Pfs*70: with Replacement of residues 174 to 242 by PTMSAAQIAMVWPLLSILSEWKEICVWSIWMTETLFDIVWWCPMSRLRLALTVPPSTTTTCVTVPAWAA
  TP53 R174Sfs*73: with Replacement of residues 174 to 245 by SAAPTMSAAQIAMVWPLLSILSEWKEICVWSIWMTETLFDIVWWCPMSRLRLALTVPPSTTTTCVTVPAWAA
  TP53 R175Afs*6: with Replacement of residues 175 to 179 by ALPPP
  TP53 R175Afs*72: with Replacement of residues 175 to 245 by AAPTMSAAQIAMVWPLLSILSEWKEICVWSIWMTETLFDIVWWCPMSRLRLALTVPPSTTTTCVTVPAWAA
  TP53 R175Lfs*5: with Replacement of residues 175 to 178 by LPPP
  TP53 R175Pfs*72: with Replacement of residues 175 to 245 by PAPTMSAAQIAMVWPLLSILSEWKEICVWSIWMTETLFDIVWWCPMSRLRLALTVPPSTTTTCVTVPAWAA
  TP53 R181Lfs*4: with Replacement of residues 181 to 183 by LLR
  TP53 R181Pfs*66: with Replacement of residues 181 to 245 by PAQIAMVWPLLSILSEWKEICVWSIWMTETLFDIVWWCPMSRLRLALTVPPSTTTTCVTVPAWAA
  TP53 R196Cfs*46: with Replacement of residues 196 to 240 by CVWSIWMTETLFDIVWWCPMSRLRLALTVPPSTTTTCVTVPAWAA
  TP53 R196Efs*51: with Replacement of residues 196 to 245 by EWKEICVWSIWMTETLFDIVWWCPMSRLRLALTVPPSTTTTCVTVPAWAA
  TP53 R196Ffs*35: with Replacement of residues 196 to 229 by FDIVWWCPMSRLRLALTVPPSTTTTCVTVPAWAA
  TP53 R196Ffs*8: with Replacement of residues 196 to 202 by FACGVFG
  TP53 R196Pfs*13: with Replacement of residues 196 to 207 by PSGRKFACGVFG
  TP53 R196Sfs*12: with Replacement of residues 196 to 206 by SGRKFACGVFG
  TP53 R202Afs*7: with Replacement of residues 202 to 207 by ACGVFG
  TP53 R202Kfs*9: with Replacement of residues 202 to 209 by KFACGVFG
  TP53 R209Cfs*6: with Replacement of residues 209 to 213 by CGGAL
  TP53 R209Ffs*35: with Replacement of residues 209 to 242 by FDIVWWCPMSRLRLALTVPPSTTTTCVTVPAWAA
  TP53 R209Hfs*5: with Replacement of residues 209 to 212 by HFST
  TP53 R209Kfs*38: with Replacement of residues 209 to 245 by KTLFDIVWWCPMSRLRLALTVPPSTTTTCVTVPAWAA
  TP53 R209Kfs*6: with Replacement of residues 209 to 213 by KHFST
  TP53 R209Lfs*36: with Replacement of residues 209 to 243 by LFDIVWWCPMSRLRLALTVPPSTTTTCVTVPAWAA
  TP53 R209Sfs*5: with Replacement of residues 209 to 212 by SGAL
  TP53 R213Dfs*34: with Replacement of residues 213 to 245 by DIVWWCPMSRLRLALTVPPSTTTTCVTVPAWAA
  TP53 R213Ffs*35: with Replacement of residues 213 to 246 by FDIVWWCPMSRLRLALTVPPSTTTTCVTVPAWAA
  TP53 R213Sfs*3: with Replacement of residues 213 to 214 by ST
  TP53 R213Tfs*2: with Replacement of residues 213 to 213 by T
  TP53 R213Vfs*32: with Replacement of residues 213 to 243 by VWWCPMSRLRLALTVPPSTTTTCVTVPAWAA
  TP53 R248Gfs*97: with Replacement of residues 248 to 343 by GGPSSPSSHWKTPVVIYWDGTALRCVFVPVLGETGAQRKRISARKGSLTTSCPQGALSEHCPTTPAPLPSQRRNHWMENISPFRSVGVSASRCSES
  TP53 R248Pfs*16: with Replacement of residues 248 to 262 by PEAHPHHHHTGRLQW
  TP53 R248Pfs*92: with Replacement of residues 248 to 338 by PSSHWKTPVVIYWDGTALRCVFVPVLGETGAQRKRISARKGSLTTSCPQGALSEHCPTTPAPLPSQRRNHWMENISPFRSVGVSASRCSES
  TP53 R248Pfs*95: with Replacement of residues 248 to 341 by PSSPSSHWKTPVVIYWDGTALRCVFVPVLGETGAQRKRISARKGSLTTSCPQGALSEHCPTTPAPLPSQRRNHWMENISPFRSVGVSASRCSES
  TP53 R248Qfs*15: with Replacement of residues 248 to 261 by QAHPHHHHTGRLQW
  TP53 R249Afs*14: with Replacement of residues 249 to 261 by AHPHHHHTGRLQW
  TP53 R249Gfs*96: with Replacement of residues 249 to 343 by GPSSPSSHWKTPVVIYWDGTALRCVFVPVLGETGAQRKRISARKGSLTTSCPQGALSEHCPTTPAPLPSQRRNHWMENISPFRSVGVSASRCSES
  TP53 R249Kfs*15: with Replacement of residues 249 to 262 by KAHPHHHHTGRLQW
  TP53 R249Sfs*96: with Replacement of residues 249 to 343 by SPSSPSSHWKTPVVIYWDGTALRCVFVPVLGETGAQRKRISARKGSLTTSCPQGALSEHCPTTPAPLPSQRRNHWMENISPFRSVGVSASRCSES
  TP53 R249Tfs*14: with Replacement of residues 249 to 261 by THPHHHHTGRLQW
  TP53 R267Efs*65: with Replacement of residues 267 to 330 by ETGAQRKRISARKGSLTTSCPQGALSEHCPTTPAPLPSQRRNHWMENISPFRSVGVSASRCSES
  TP53 R267Gfs*78: with Replacement of residues 267 to 343 by GTALRCVFVPVLGETGAQRKRISARKGSLTTSCPQGALSEHCPTTPAPLPSQRRNHWMENISPFRSVGVSASRCSES
  TP53 R267Tfs*5: with Replacement of residues 267 to 270 by TEQL
  TP53 R273Cfs*32: with Replacement of residues 273 to 303 by CLCLSWERPAHRGRESPQERGASPRAAPREH
  TP53 R273Cfs*73: with Replacement of residues 273 to 344 by CVFVPVLGETGAQRKRISARKGSLTTSCPQGALSEHCPTTPAPLPSQRRNHWMENISPFRSVGVSASRCSES
  TP53 R273Ffs*71: with Replacement of residues 273 to 342 by FVPVLGETGAQRKRISARKGSLTTSCPQGALSEHCPTTPAPLPSQRRNHWMENISPFRSVGVSASRCSES
  TP53 R273Lfs*33: with Replacement of residues 273 to 304 by LCLCLSWERPAHRGRESPQERGASPRAAPREH
  TP53 R273Lfs*72: with Replacement of residues 273 to 343 by LFVPVLGETGAQRKRISARKGSLTTSCPQGALSEHCPTTPAPLPSQRRNHWMENISPFRSVGVSASRCSES
  TP53 R273Vfs*72: with Replacement of residues 273 to 343 by VFVPVLGETGAQRKRISARKGSLTTSCPQGALSEHCPTTPAPLPSQRRNHWMENISPFRSVGVSASRCSES
  TP53 R280Afs*62: with Replacement of residues 280 to 340 by AQRKRISARKGSLTTSCPQGALSEHCPTTPAPLPSQRRNHWMENISPFRSVGVSASRCSES
  TP53 R280Efs*26: with Replacement of residues 280 to 304 by ERPAHRGRESPQERGASPRAAPREH
  TP53 R280Efs*65: with Replacement of residues 280 to 343 by ETGAQRKRISARKGSLTTSCPQGALSEHCPTTPAPLPSQRRNHWMENISPFRSVGVSASRCSES
  TP53 R280Sfs*66: with Replacement of residues 280 to 344 by SETGAQRKRISARKGSLTTSCPQGALSEHCPTTPAPLPSQRRNHWMENISPFRSVGVSASRCSES
  TP53 R280Tfs*64: with Replacement of residues 280 to 342 by TGAQRKRISARKGSLTTSCPQGALSEHCPTTPAPLPSQRRNHWMENISPFRSVGVSASRCSES
  TP53 R282Afs*23: with Replacement of residues 282 to 303 by AHRGRESPQERGASPRAAPREH
  TP53 R282Gfs*63: with Replacement of residues 282 to 343 by GAQRKRISARKGSLTTSCPQGALSEHCPTTPAPLPSQRRNHWMENISPFRSVGVSASRCSES
  TP53 R282Pfs*24: with Replacement of residues 282 to 304 by PAHRGRESPQERGASPRAAPREH
  TP53 R282Pfs*64: with Replacement of residues 282 to 344 by PGAQRKRISARKGSLTTSCPQGALSEHCPTTPAPLPSQRRNHWMENISPFRSVGVSASRCSES
  TP53 R283Afs*62: with Replacement of residues 283 to 343 by AQRKRISARKGSLTTSCPQGALSEHCPTTPAPLPSQRRNHWMENISPFRSVGVSASRCSES
  TP53 R283Hfs*22: with Replacement of residues 283 to 303 by HRGRESPQERGASPRAAPREH
  TP53 R283Kfs*59: with Replacement of residues 283 to 340 by KRISARKGSLTTSCPQGALSEHCPTTPAPLPSQRRNHWMENISPFRSVGVSASRCSES
  TP53 R283Lfs*23: with Replacement of residues 283 to 304 by LHRGRESPQERGASPRAAPREH
  TP53 R283Pfs*16: with Replacement of residues 283 to 297 by PQERGASPRAAPREH
  TP53 R283Pfs*24: with Replacement of residues 283 to 305 by PAHRGRESPQERGASPRAAPREH
  TP53 R283Sfs*23: with Replacement of residues 283 to 304 by SHRGRESPQERGASPRAAPREH
  TP53 R283Sfs*56: with Replacement of residues 283 to 337 by SARKGSLTTSCPQGALSEHCPTTPAPLPSQRRNHWMENISPFRSVGVSASRCSES
  TP53 R290Afs*55: with Replacement of residues 290 to 343 by ARKGSLTTSCPQGALSEHCPTTPAPLPSQRRNHWMENISPFRSVGVSASRCSES
  TP53 R290Gfs*12: with Replacement of residues 290 to 300 by GASPRAAPREH
  TP53 R290Kfs*53: with Replacement of residues 290 to 341 by KGSLTTSCPQGALSEHCPTTPAPLPSQRRNHWMENISPFRSVGVSASRCSES
  TP53 R290Lfs*50: with Replacement of residues 290 to 338 by LTTSCPQGALSEHCPTTPAPLPSQRRNHWMENISPFRSVGVSASRCSES
  TP53 R290Qfs*15: with Replacement of residues 290 to 303 by QERGASPRAAPREH
  TP53 R290Sfs*56: with Replacement of residues 290 to 344 by SARKGSLTTSCPQGALSEHCPTTPAPLPSQRRNHWMENISPFRSVGVSASRCSES
  TP53 R306Afs*31: with Replacement of residues 306 to 335 by ASTAQQHQLLSPAKEETTGWRIFHPSDPWA
  TP53 R306Efs*39: with Replacement of residues 306 to 343 by EHCPTTPAPLPSQRRNHWMENISPFRSVGVSASRCSES
  TP53 R306Lfs*32: with Replacement of residues 306 to 336 by LRSTAQQHQLLSPAKEETTGWRIFHPSDPWA
  TP53 R65Cfs*79: with Replacement of residues 65 to 142 by CSPRGPCTSSSYTGGPCTSPLLAPVIFCPFPENLPGQLRFPSGLLAFWDSQVCDLHVLPCPQQDVLPTGQDLPCAAVG
  TP53 R65Efs*58: with Replacement of residues 65 to 121 by ECQRLLPPWPLHQQLLHRRPLHQPPPGPCHLLSLPRKPTRAATVSVWASCILGQPSL
  TP53 R65Kfs*84: with Replacement of residues 65 to 147 by KNARGCSPRGPCTSSSYTGGPCTSPLLAPVIFCPFPENLPGQLRFPSGLLAFWDSQVCDLHVLPCPQQDVLPTGQDLPCAAVG
  TP53 R65Qfs*84: with Replacement of residues 65 to 147 by QNARGCSPRGPCTSSSYTGGPCTSPLLAPVIFCPFPENLPGQLRFPSGLLAFWDSQVCDLHVLPCPQQDVLPTGQDLPCAAVG
  TP53 R65Tfs*84: with Replacement of residues 65 to 147 by TNARGCSPRGPCTSSSYTGGPCTSPLLAPVIFCPFPENLPGQLRFPSGLLAFWDSQVCDLHVLPCPQQDVLPTGQDLPCAAVG
  TP53 S106Gfs*44: with Replacement of residues 106 to 148 by GQLRFPSGLLAFWDSQVCDLHVLPCPQQDVLPTGQDLPCAAVG
  TP53 S106Qfs*43: with Replacement of residues 106 to 147 by QLRFPSGLLAFWDSQVCDLHVLPCPQQDVLPTGQDLPCAAVG
  TP53 S106Rfs*16: with Replacement of residues 106 to 120 by RVSVWASCILGQPSL
  TP53 S106Tfs*17: with Replacement of residues 106 to 121 by TTVSVWASCILGQPSL
  TP53 S106Vfs*15: with Replacement of residues 106 to 119 by VSVWASCILGQPSL
  TP53 S116Afs*34: with Replacement of residues 116 to 148 by AFWDSQVCDLHVLPCPQQDVLPTGQDLPCAAVG
  TP53 S116Vfs*23: with Replacement of residues 116 to 137 by VLPCPQQDVLPTGQDLPCAAVG
  TP53 S121Cfs*27: with Replacement of residues 121 to 146 by CDLHVLPCPQQDVLPTGQDLPCAAVG
  TP53 S121Ifs*28: with Replacement of residues 121 to 147 by ICDLHVLPCPQQDVLPTGQDLPCAAVG
  TP53 S121Lfs*2: with Replacement of residues 121 to 121 by L
  TP53 S127Ffs*36: with Replacement of residues 127 to 161 by FANWPRPALCSCGLIPHPRPAPASAPWPSTSSHST
  TP53 S127Lfs*42: with Replacement of residues 127 to 167 by LPSTRCFANWPRPALCSCGLIPHPRPAPASAPWPSTSSHST
  TP53 S127Pfs*43: with Replacement of residues 127 to 168 by PLPSTRCFANWPRPALCSCGLIPHPRPAPASAPWPSTSSHST
  TP53 S149Afs*72: with Replacement of residues 149 to 219 by AAPTMSAAQIAMVWPLLSILSEWKEICVWSIWMTETLFDIVWWCPMSRLRLALTVPPSTTTTCVTVPAWAA
  TP53 S149Ffs*32: with Replacement of residues 149 to 179 by FHTPARHPRPRHGHLQAVTAHDGGCEALPPP
  TP53 S149Hfs*31: with Replacement of residues 149 to 178 by HTPARHPRPRHGHLQAVTAHDGGCEALPPP
  TP53 S149Pfs*17: with Replacement of residues 149 to 164 by PAPASAPWPSTSSHST
  TP53 S149Pfs*21: with Replacement of residues 149 to 168 by PHPRPAPASAPWPSTSSHST
  TP53 S149Yfs*31: with Replacement of residues 149 to 178 by YTPARHPRPRHGHLQAVTAHDGGCEALPPP
  TP53 S15Rfs*28: with Replacement of residues 15 to 41 by RKHFQTYGNYFLKTTFCPPCRPKQWMI
  TP53 S166Ifs*15: with Replacement of residues 166 to 179 by ITAHDGGCEALPPP
  TP53 S183Rfs*2: with Replacement of residues 183 to 183 by R
  TP53 S183Tfs*65: with Replacement of residues 183 to 246 by TQIAMVWPLLSILSEWKEICVWSIWMTETLFDIVWWCPMSRLRLALTVPPSTTTTCVTVPAWAA
  TP53 S185Afs*62: with Replacement of residues 185 to 245 by AMVWPLLSILSEWKEICVWSIWMTETLFDIVWWCPMSRLRLALTVPPSTTTTCVTVPAWAA
  TP53 S185Rfs*23: with Replacement of residues 185 to 206 by RWSGPSSASYPSGRKFACGVFG
  TP53 S185Tfs*62: with Replacement of residues 185 to 245 by TMVWPLLSILSEWKEICVWSIWMTETLFDIVWWCPMSRLRLALTVPPSTTTTCVTVPAWAA
  TP53 S20Qfs*24: with Replacement of residues 20 to 42 by QTYGNYFLKTTFCPPCRPKQWMI
  TP53 S215Cfs*29: with Replacement of residues 215 to 242 by CPMSRLRLALTVPPSTTTTCVTVPAWAA
  TP53 S215Cfs*6: with Replacement of residues 215 to 219 by CGGAL
  TP53 S215Ifs*33: with Replacement of residues 215 to 246 by IVWWCPMSRLRLALTVPPSTTTTCVTVPAWAA
  TP53 S215Ifs*36: with Replacement of residues 215 to 249 by IFDIVWWCPMSRLRLALTVPPSTTTTCVTVPAWAA
  TP53 S215Kfs*7: with Replacement of residues 215 to 220 by KCGGAL
  TP53 S215Mfs*27: with Replacement of residues 215 to 240 by MSRLRLALTVPPSTTTTCVTVPAWAA
  TP53 S215Mfs*32: with Replacement of residues 215 to 245 by MWWCPMSRLRLALTVPPSTTTTCVTVPAWAA
  TP53 S215Vfs*32: with Replacement of residues 215 to 245 by VWWCPMSRLRLALTVPPSTTTTCVTVPAWAA
  TP53 S215Wfs*31: with Replacement of residues 215 to 244 by WWCPMSRLRLALTVPPSTTTTCVTVPAWAA
  TP53 S227Hfs*9: with Replacement of residues 227 to 234 by HHPLQLHV
  TP53 S227Lfs*20: with Replacement of residues 227 to 245 by LTVPPSTTTTCVTVPAWAA
  TP53 S227Vfs*2: with Replacement of residues 227 to 227 by V
  TP53 S227Wfs*3: with Replacement of residues 227 to 228 by WL
  TP53 S240Ffs*23: with Replacement of residues 240 to 261 by FLHGRHEPEAHPHHHHTGRLQW
  TP53 S240Kfs*24: with Replacement of residues 240 to 262 by KFLHGRHEPEAHPHHHHTGRLQW
  TP53 S240Qfs*24: with Replacement of residues 240 to 262 by QFLHGRHEPEAHPHHHHTGRLQW
  TP53 S240Vfs*7: with Replacement of residues 240 to 245 by VPAWAA
  TP53 S241Lfs*22: with Replacement of residues 241 to 261 by LHGRHEPEAHPHHHHTGRLQW
  TP53 S241Pfs*6: with Replacement of residues 241 to 245 by PAWAA
  TP53 S241Wfs*19: with Replacement of residues 241 to 258 by WHEPEAHPHHHHTGRLQW
  TP53 S260Lfs*4: with Replacement of residues 260 to 262 by LQW
  TP53 S260Pfs*85: with Replacement of residues 260 to 343 by PVVIYWDGTALRCVFVPVLGETGAQRKRISARKGSLTTSCPQGALSEHCPTTPAPLPSQRRNHWMENISPFRSVGVSASRCSES
  TP53 S260Qfs*3: with Replacement of residues 260 to 261 by QW
  TP53 S261Tfs*2: with Replacement of residues 261 to 261 by T
  TP53 S261Vfs*84: with Replacement of residues 261 to 343 by VVIYWDGTALRCVFVPVLGETGAQRKRISARKGSLTTSCPQGALSEHCPTTPAPLPSQRRNHWMENISPFRSVGVSASRCSES
  TP53 S269Cfs*32: with Replacement of residues 269 to 299 by CLCLSWERPAHRGRESPQERGASPRAAPREH
  TP53 S269Gfs*34: with Replacement of residues 269 to 301 by GACLCLSWERPAHRGRESPQERGASPRAAPREH
  TP53 S269Kfs*3: with Replacement of residues 269 to 270 by KL
  TP53 S269Lfs*75: with Replacement of residues 269 to 342 by LRCVFVPVLGETGAQRKRISARKGSLTTSCPQGALSEHCPTTPAPLPSQRRNHWMENISPFRSVGVSASRCSES
  TP53 S269Rfs*21: with Replacement of residues 269 to 288 by RGRESPQERGASPRAAPREH
  TP53 S269Rfs*74: with Replacement of residues 269 to 341 by RCVFVPVLGETGAQRKRISARKGSLTTSCPQGALSEHCPTTPAPLPSQRRNHWMENISPFRSVGVSASRCSES
  TP53 S269Tfs*76: with Replacement of residues 269 to 343 by TLRCVFVPVLGETGAQRKRISARKGSLTTSCPQGALSEHCPTTPAPLPSQRRNHWMENISPFRSVGVSASRCSES
  TP53 S303Afs*42: with Replacement of residues 303 to 343 by ALSEHCPTTPAPLPSQRRNHWMENISPFRSVGVSASRCSES
  TP53 S303Efs*3: with Replacement of residues 303 to 304 by EH
  TP53 S313Afs*32: with Replacement of residues 313 to 343 by APLPSQRRNHWMENISPFRSVGVSASRCSES
  TP53 S313Lfs*45: with Replacement of residues 313 to 356 by LDGEYFTLQVLSPAPLPSQRRNHWMENISPFRSVGVSASRCSES
  TP53 S313Pfs*33: with Replacement of residues 313 to 344 by PAPLPSQRRNHWMENISPFRSVGVSASRCSES
  TP53 S314Lfs*22: with Replacement of residues 314 to 334 by LSPAKEETTGWRIFHPSDPWA
  TP53 S314Rfs*25: with Replacement of residues 314 to 337 by RNHWMENISPFRSVGVSASRCSES
  TP53 S315Lfs*30: with Replacement of residues 315 to 343 by LPSQRRNHWMENISPFRSVGVSASRCSES
  TP53 S315Nfs*24: with Replacement of residues 315 to 337 by NHWMENISPFRSVGVSASRCSES
  TP53 S315Pfs*31: with Replacement of residues 315 to 344 by PLPSQRRNHWMENISPFRSVGVSASRCSES
  TP53 S315Wfs*22: with Replacement of residues 315 to 335 by WMENISPFRSVGVSASRCSES
  TP53 S33Ffs*10: with Replacement of residues 33 to 41 by FPLAVPSNG
  TP53 S33Pfs*11: with Replacement of residues 33 to 42 by PPCRPKQWMI
  TP53 S33Vfs*6: with Replacement of residues 33 to 37 by VPSNG
  TP53 S37Cfs*79: with Replacement of residues 37 to 114 by CCPRTILNNGSLKTQVQMKLPECQRLLPPWPLHQQLLHRRPLHQPPPGPCHLLSLPRKPTRAATVSVWASCILGQPSL
  TP53 S46Pfs*77: with Replacement of residues 46 to 121 by PRTILNNGSLKTQVQMKLPECQRLLPPWPLHQQLLHRRPLHQPPPGPCHLLSLPRKPTRAATVSVWASCILGQPSL
  TP53 S46Vfs*6: with Replacement of residues 46 to 50 by VPGRY
  TP53 S90Lfs*59: with Replacement of residues 90 to 147 by LLAPVIFCPFPENLPGQLRFPSGLLAFWDSQVCDLHVLPCPQQDVLPTGQDLPCAAVG
  TP53 S90Pfs*33: with Replacement of residues 90 to 121 by PGPCHLLSLPRKPTRAATVSVWASCILGQPSL
  TP53 S90Pfs*34: with Replacement of residues 90 to 122 by PPGPCHLLSLPRKPTRAATVSVWASCILGQPSL
  TP53 S94Cfs*30: with Replacement of residues 94 to 122 by CHLLSLPRKPTRAATVSVWASCILGQPSL
  TP53 S94Ffs*28: with Replacement of residues 94 to 120 by FLSLPRKPTRAATVSVWASCILGQPSL
  TP53 S94Ffs*55: with Replacement of residues 94 to 147 by FIFCPFPENLPGQLRFPSGLLAFWDSQVCDLHVLPCPQQDVLPTGQDLPCAAVG
  TP53 S94Hfs*29: with Replacement of residues 94 to 121 by HLLSLPRKPTRAATVSVWASCILGQPSL
  TP53 S94Ifs*54: with Replacement of residues 94 to 146 by IFCPFPENLPGQLRFPSGLLAFWDSQVCDLHVLPCPQQDVLPTGQDLPCAAVG
  TP53 S94Pfs*24: with Replacement of residues 94 to 116 by PRKPTRAATVSVWASCILGQPSL
  TP53 S94Yfs*29: with Replacement of residues 94 to 121 by YLLSLPRKPTRAATVSVWASCILGQPSL
  TP53 S95Ffs*53: with Replacement of residues 95 to 146 by FCPFPENLPGQLRFPSGLLAFWDSQVCDLHVLPCPQQDVLPTGQDLPCAAVG
  TP53 S95Gfs*37: with Replacement of residues 95 to 130 by GLLAFWDSQVCDLHVLPCPQQDVLPTGQDLPCAAVG
  TP53 S95Hfs*29: with Replacement of residues 95 to 122 by HLLSLPRKPTRAATVSVWASCILGQPSL
  TP53 S95Ifs*54: with Replacement of residues 95 to 147 by IFCPFPENLPGQLRFPSGLLAFWDSQVCDLHVLPCPQQDVLPTGQDLPCAAVG
  TP53 S95Lfs*28: with Replacement of residues 95 to 121 by LLSLPRKPTRAATVSVWASCILGQPSL
  TP53 S96Cfs*52: with Replacement of residues 96 to 146 by CPFPENLPGQLRFPSGLLAFWDSQVCDLHVLPCPQQDVLPTGQDLPCAAVG
  TP53 S96Ffs*53: with Replacement of residues 96 to 147 by FCPFPENLPGQLRFPSGLLAFWDSQVCDLHVLPCPQQDVLPTGQDLPCAAVG
  TP53 S96Lfs*27: with Replacement of residues 96 to 121 by LSLPRKPTRAATVSVWASCILGQPSL
  TP53 S96Yfs*53: with Replacement of residues 96 to 147 by YCPFPENLPGQLRFPSGLLAFWDSQVCDLHVLPCPQQDVLPTGQDLPCAAVG
  TP53 S99Ffs*55: with Replacement of residues 99 to 152 by FIFCPFPENLPGQLRFPSGLLAFWDSQVCDLHVLPCPQQDVLPTGQDLPCAAVG
  TP53 S99Pfs*24: with Replacement of residues 99 to 121 by PRKPTRAATVSVWASCILGQPSL
  TP53 S99Rfs*23: with Replacement of residues 99 to 120 by RKPTRAATVSVWASCILGQPSL
  TP53 T102Nfs*47: with Replacement of residues 102 to 147 by NLPGQLRFPSGLLAFWDSQVCDLHVLPCPQQDVLPTGQDLPCAAVG
  TP53 T102Pfs*21: with Replacement of residues 102 to 121 by PTRAATVSVWASCILGQPSL
  TP53 T102Pfs*45: with Replacement of residues 102 to 145 by PGQLRFPSGLLAFWDSQVCDLHVLPCPQQDVLPTGQDLPCAAVG
  TP53 T118Cfs*27: with Replacement of residues 118 to 143 by CDLHVLPCPQQDVLPTGQDLPCAAVG
  TP53 T118Dfs*31: with Replacement of residues 118 to 147 by DSQVCDLHVLPCPQQDVLPTGQDLPCAAVG
  TP53 T118Gfs*6: with Replacement of residues 118 to 122 by GQPSL
  TP53 T118Nfs*31: with Replacement of residues 118 to 147 by NSQVCDLHVLPCPQQDVLPTGQDLPCAAVG
  TP53 T118Qfs*5: with Replacement of residues 118 to 121 by QPSL
  TP53 T123Dfs*26: with Replacement of residues 123 to 147 by DLHVLPCPQQDVLPTGQDLPCAAVG
  TP53 T123Hfs*24: with Replacement of residues 123 to 145 by HVLPCPQQDVLPTGQDLPCAAVG
  TP53 T123Ifs*47: with Replacement of residues 123 to 168 by IARTPLPSTRCFANWPRPALCSCGLIPHPRPAPASAPWPSTSSHST
  TP53 T123Rfs*48: with Replacement of residues 123 to 169 by RLARTPLPSTRCFANWPRPALCSCGLIPHPRPAPASAPWPSTSSHST
  TP53 T125Afs*46: with Replacement of residues 125 to 169 by ARTPLPSTRCFANWPRPALCSCGLIPHPRPAPASAPWPSTSSHST
  TP53 T125Hfs*24: with Replacement of residues 125 to 147 by HVLPCPQQDVLPTGQDLPCAAVG
  TP53 T125Ifs*47: with Replacement of residues 125 to 170 by IARTPLPSTRCFANWPRPALCSCGLIPHPRPAPASAPWPSTSSHST
  TP53 T125Lfs*25: with Replacement of residues 125 to 148 by LHVLPCPQQDVLPTGQDLPCAAVG
  TP53 T125Rfs*45: with Replacement of residues 125 to 168 by RTPLPSTRCFANWPRPALCSCGLIPHPRPAPASAPWPSTSSHST
  TP53 T125Sfs*45: with Replacement of residues 125 to 168 by STPLPSTRCFANWPRPALCSCGLIPHPRPAPASAPWPSTSSHST
  TP53 T140Cfs*6: with Replacement of residues 140 to 144 by CAAVG
  TP53 T140Dfs*9: with Replacement of residues 140 to 147 by DLPCAAVG
  TP53 T140Mfs*28: with Replacement of residues 140 to 166 by MCSCGLIPHPRPAPASAPWPSTSSHST
  TP53 T140Pfs*30: with Replacement of residues 140 to 168 by PALCSCGLIPHPRPAPASAPWPSTSSHST
  TP53 T150Afs*16: with Replacement of residues 150 to 164 by APASAPWPSTSSHST
  TP53 T150Hfs*20: with Replacement of residues 150 to 168 by HPRPAPASAPWPSTSSHST
  TP53 T150Nfs*20: with Replacement of residues 150 to 168 by NPRPAPASAPWPSTSSHST
  TP53 T155Afs*28: with Replacement of residues 155 to 181 by ARHPRPRHGHLQAVTAHDGGCEALPPP
  TP53 T155Hfs*21: with Replacement of residues 155 to 174 by HGHLQAVTAHDGGCEALPPP
  TP53 T155Hfs*26: with Replacement of residues 155 to 179 by HPRPRHGHLQAVTAHDGGCEALPPP
  TP53 T155Pfs*15: with Replacement of residues 155 to 168 by PASAPWPSTSSHST
  TP53 T155Pfs*23: with Replacement of residues 155 to 176 by PRHGHLQAVTAHDGGCEALPPP
  TP53 T155Pfs*25: with Replacement of residues 155 to 178 by PRPRHGHLQAVTAHDGGCEALPPP
  TP53 T170Lfs*2: with Replacement of residues 170 to 170 by L
  TP53 T170Rfs*4: with Replacement of residues 170 to 172 by RRL
  TP53 T170Sfs*8: with Replacement of residues 170 to 176 by SEALPPP
  TP53 T18Hfs*26: with Replacement of residues 18 to 42 by HFQTYGNYFLKTTFCPPCRPKQWMI
  TP53 T211Ffs*4: with Replacement of residues 211 to 213 by FST
  TP53 T211Ifs*33: with Replacement of residues 211 to 242 by IVWWCPMSRLRLALTVPPSTTTTCVTVPAWAA
  TP53 T211Ifs*4: with Replacement of residues 211 to 213 by IST
  TP53 T211Lfs*36: with Replacement of residues 211 to 245 by LFDIVWWCPMSRLRLALTVPPSTTTTCVTVPAWAA
  TP53 T211Pfs*28: with Replacement of residues 211 to 237 by PMSRLRLALTVPPSTTTTCVTVPAWAA
  TP53 T230Hfs*9: with Replacement of residues 230 to 237 by HHPLQLHV
  TP53 T230Lfs*6: with Replacement of residues 230 to 234 by LQLHV
  TP53 T230Pfs*17: with Replacement of residues 230 to 245 by PPSTTTTCVTVPAWAA
  TP53 T230Sfs*11: with Replacement of residues 230 to 239 by STHHPLQLHV
  TP53 T231Ffs*15: with Replacement of residues 231 to 244 by FHSIPFHHPLQLHV
  TP53 T231Nfs*9: with Replacement of residues 231 to 238 by NHPLQLHV
  TP53 T231Pfs*16: with Replacement of residues 231 to 245 by PSTTTTCVTVPAWAA
  TP53 T253Hfs*11: with Replacement of residues 253 to 262 by HHHHTGRLQW
  TP53 T253Ifs*93: with Replacement of residues 253 to 344 by IPSSHWKTPVVIYWDGTALRCVFVPVLGETGAQRKRISARKGSLTTSCPQGALSEHCPTTPAPLPSQRRNHWMENISPFRSVGVSASRCSES
  TP53 T253Nfs*11: with Replacement of residues 253 to 262 by NHHHTGRLQW
  TP53 T253Pfs*92: with Replacement of residues 253 to 343 by PSSHWKTPVVIYWDGTALRCVFVPVLGETGAQRKRISARKGSLTTSCPQGALSEHCPTTPAPLPSQRRNHWMENISPFRSVGVSASRCSES
  TP53 T253Qfs*3: with Replacement of residues 253 to 254 by QW
  TP53 T253Sfs*91: with Replacement of residues 253 to 342 by SSHWKTPVVIYWDGTALRCVFVPVLGETGAQRKRISARKGSLTTSCPQGALSEHCPTTPAPLPSQRRNHWMENISPFRSVGVSASRCSES
  TP53 T256Hfs*8: with Replacement of residues 256 to 262 by HTGRLQW
  TP53 T256Hfs*89: with Replacement of residues 256 to 343 by HWKTPVVIYWDGTALRCVFVPVLGETGAQRKRISARKGSLTTSCPQGALSEHCPTTPAPLPSQRRNHWMENISPFRSVGVSASRCSES
  TP53 T256Ifs*90: with Replacement of residues 256 to 344 by IHWKTPVVIYWDGTALRCVFVPVLGETGAQRKRISARKGSLTTSCPQGALSEHCPTTPAPLPSQRRNHWMENISPFRSVGVSASRCSES
  TP53 T256Kfs*87: with Replacement of residues 256 to 341 by KTPVVIYWDGTALRCVFVPVLGETGAQRKRISARKGSLTTSCPQGALSEHCPTTPAPLPSQRRNHWMENISPFRSVGVSASRCSES
  TP53 T256Nfs*8: with Replacement of residues 256 to 262 by NTGRLQW
  TP53 T256Nfs*89: with Replacement of residues 256 to 343 by NWKTPVVIYWDGTALRCVFVPVLGETGAQRKRISARKGSLTTSCPQGALSEHCPTTPAPLPSQRRNHWMENISPFRSVGVSASRCSES
  TP53 T284Hfs*22: with Replacement of residues 284 to 304 by HRGRESPQERGASPRAAPREH
  TP53 T284Ifs*57: with Replacement of residues 284 to 339 by ISARKGSLTTSCPQGALSEHCPTTPAPLPSQRRNHWMENISPFRSVGVSASRCSES
  TP53 T284Qfs*61: with Replacement of residues 284 to 343 by QRKRISARKGSLTTSCPQGALSEHCPTTPAPLPSQRRNHWMENISPFRSVGVSASRCSES
  TP53 T284Rfs*19: with Replacement of residues 284 to 301 by RESPQERGASPRAAPREH
  TP53 T284Rfs*21: with Replacement of residues 284 to 303 by RGRESPQERGASPRAAPREH
  TP53 T304Ifs*41: with Replacement of residues 304 to 343 by ISEHCPTTPAPLPSQRRNHWMENISPFRSVGVSASRCSES
  TP53 T304Lfs*3: with Replacement of residues 304 to 305 by LN
  TP53 T304Lfs*41: with Replacement of residues 304 to 343 by LSEHCPTTPAPLPSQRRNHWMENISPFRSVGVSASRCSES
  TP53 T304Qfs*44: with Replacement of residues 304 to 346 by QGALSEHCPTTPAPLPSQRRNHWMENISPFRSVGVSASRCSES
  TP53 T304Yfs*2: with Replacement of residues 304 to 304 by Y
  TP53 T312Nfs*25: with Replacement of residues 312 to 335 by NQLLSPAKEETTGWRIFHPSDPWA
  TP53 T312Pfs*20: with Replacement of residues 312 to 330 by PAKEETTGWRIFHPSDPWA
  TP53 T312Pfs*33: with Replacement of residues 312 to 343 by PAPLPSQRRNHWMENISPFRSVGVSASRCSES
  TP53 T55Mfs*68: with Replacement of residues 55 to 121 by MKTQVQMKLPECQRLLPPWPLHQQLLHRRPLHQPPPGPCHLLSLPRKPTRAATVSVWASCILGQPSL
  TP53 T55Pfs*52: with Replacement of residues 55 to 105 by PPWPLHQQLLHRRPLHQPPPGPCHLLSLPRKPTRAATVSVWASCILGQPSL
  TP53 T81Nfs*42: with Replacement of residues 81 to 121 by NRRPLHQPPPGPCHLLSLPRKPTRAATVSVWASCILGQPSL
  TP53 T81Nfs*68: with Replacement of residues 81 to 147 by NTGGPCTSPLLAPVIFCPFPENLPGQLRFPSGLLAFWDSQVCDLHVLPCPQQDVLPTGQDLPCAAVG
  TP53 T81Pfs*49: with Replacement of residues 81 to 128 by PENLPGQLRFPSGLLAFWDSQVCDLHVLPCPQQDVLPTGQDLPCAAVG
  TP53 T81Sfs*43: with Replacement of residues 81 to 122 by SHRRPLHQPPPGPCHLLSLPRKPTRAATVSVWASCILGQPSL
  TP53 V122Afs*46: with Replacement of residues 122 to 166 by ARTPLPSTRCFANWPRPALCSCGLIPHPRPAPASAPWPSTSSHST
  TP53 V122Cfs*27: with Replacement of residues 122 to 147 by CDLHVLPCPQQDVLPTGQDLPCAAVG
  TP53 V122Dfs*26: with Replacement of residues 122 to 146 by DLHVLPCPQQDVLPTGQDLPCAAVG
  TP53 V122Hfs*24: with Replacement of residues 122 to 144 by HVLPCPQQDVLPTGQDLPCAAVG
  TP53 V143Afs*21: with Replacement of residues 143 to 162 by AHPRPAPASAPWPSTSSHST
  TP53 V143Afs*29: with Replacement of residues 143 to 170 by ALCSCGLIPHPRPAPASAPWPSTSSHST
  TP53 V143Afs*4: with Replacement of residues 143 to 145 by AVG
  TP53 V143Afs*5: with Replacement of residues 143 to 146 by AAVG
  TP53 V143Cfs*27: with Replacement of residues 143 to 168 by CSCGLIPHPRPAPASAPWPSTSSHST
  TP53 V143Gfs*2: with Replacement of residues 143 to 143 by G
  TP53 V143Lfs*28: with Replacement of residues 143 to 169 by LCSCGLIPHPRPAPASAPWPSTSSHST
  TP53 V143Rfs*6: with Replacement of residues 143 to 147 by RAAVG
  TP53 V147Lfs*23: with Replacement of residues 147 to 168 by LIPHPRPAPASAPWPSTSSHST
  TP53 V147Rfs*27: with Replacement of residues 147 to 172 by RHPRPRHGHLQAVTAHDGGCEALPPP
  TP53 V157Afs*24: with Replacement of residues 157 to 179 by APRHGHLQAVTAHDGGCEALPPP
  TP53 V157Hfs*19: with Replacement of residues 157 to 174 by HLQAVTAHDGGCEALPPP
  TP53 V157Hfs*21: with Replacement of residues 157 to 176 by HGHLQAVTAHDGGCEALPPP
  TP53 V157Pfs*23: with Replacement of residues 157 to 178 by PRHGHLQAVTAHDGGCEALPPP
  TP53 V157Pfs*9: with Replacement of residues 157 to 164 by PSTSSHST
  TP53 V157Rfs*22: with Replacement of residues 157 to 177 by RHGHLQAVTAHDGGCEALPPP
  TP53 V157Rfs*24: with Replacement of residues 157 to 179 by RPRHGHLQAVTAHDGGCEALPPP
  TP53 V157Sfs*13: with Replacement of residues 157 to 168 by SAPWPSTSSHST
  TP53 V157Wfs*10: with Replacement of residues 157 to 165 by WPSTSSHST
  TP53 V172Lfs*2: with Replacement of residues 172 to 172 by L
  TP53 V173Afs*6: with Replacement of residues 173 to 177 by ALPPP
  TP53 V173Efs*7: with Replacement of residues 173 to 178 by EALPPP
  TP53 V173Rfs*23: with Replacement of residues 173 to 194 by RWSGPSSASYPSGRKFACGVFG
  TP53 V173Tfs*69: with Replacement of residues 173 to 240 by TMSAAQIAMVWPLLSILSEWKEICVWSIWMTETLFDIVWWCPMSRLRLALTVPPSTTTTCVTVPAWAA
  TP53 V203Gfs*5: with Replacement of residues 203 to 206 by GVFG
  TP53 V203Wfs*44: with Replacement of residues 203 to 245 by WSIWMTETLFDIVWWCPMSRLRLALTVPPSTTTTCVTVPAWAA
  TP53 V216Afs*28: with Replacement of residues 216 to 242 by AMSRLRLALTVPPSTTTTCVTVPAWAA
  TP53 V216Gfs*31: with Replacement of residues 216 to 245 by GWCPMSRLRLALTVPPSTTTTCVTVPAWAA
  TP53 V216Gfs*4: with Replacement of residues 216 to 218 by GAL
  TP53 V216Gfs*5: with Replacement of residues 216 to 219 by GGAL
  TP53 V217Gfs*30: with Replacement of residues 217 to 245 by GCPMSRLRLALTVPPSTTTTCVTVPAWAA
  TP53 V217Gfs*31: with Replacement of residues 217 to 246 by GWCPMSRLRLALTVPPSTTTTCVTVPAWAA
  TP53 V218Cfs*29: with Replacement of residues 218 to 245 by CPMSRLRLALTVPPSTTTTCVTVPAWAA
  TP53 V218Gfs*30: with Replacement of residues 218 to 246 by GCPMSRLRLALTVPPSTTTTCVTVPAWAA
  TP53 V218Gfs*4: with Replacement of residues 218 to 220 by GAL
  TP53 V218Sfs*26: with Replacement of residues 218 to 242 by SRLRLALTVPPSTTTTCVTVPAWAA
  TP53 V218Wfs*30: with Replacement of residues 218 to 246 by WCPMSRLRLALTVPPSTTTTCVTVPAWAA
  TP53 V225Ffs*23: with Replacement of residues 225 to 246 by FLHGRHEPEAHPHHHHTGRLQW
  TP53 V225Gfs*20: with Replacement of residues 225 to 243 by GRHEPEAHPHHHHTGRLQW
  TP53 V225Lfs*22: with Replacement of residues 225 to 245 by LALTVPPSTTTTCVTVPAWAA
  TP53 V225Wfs*3: with Replacement of residues 225 to 226 by WL
  TP53 V272Afs*33: with Replacement of residues 272 to 303 by ACLCLSWERPAHRGRESPQERGASPRAAPREH
  TP53 V272Cfs*73: with Replacement of residues 272 to 343 by CVFVPVLGETGAQRKRISARKGSLTTSCPQGALSEHCPTTPAPLPSQRRNHWMENISPFRSVGVSASRCSES
  TP53 V272Gfs*73: with Replacement of residues 272 to 343 by GVFVPVLGETGAQRKRISARKGSLTTSCPQGALSEHCPTTPAPLPSQRRNHWMENISPFRSVGVSASRCSES
  TP53 V274Afs*33: with Replacement of residues 274 to 305 by ACLCLSWERPAHRGRESPQERGASPRAAPREH
  TP53 V274Cfs*32: with Replacement of residues 274 to 304 by CLCLSWERPAHRGRESPQERGASPRAAPREH
  TP53 V274Ffs*71: with Replacement of residues 274 to 343 by FVPVLGETGAQRKRISARKGSLTTSCPQGALSEHCPTTPAPLPSQRRNHWMENISPFRSVGVSASRCSES
  TP53 V73Afs*51: with Replacement of residues 73 to 122 by AWPLHQQLLHRRPLHQPPPGPCHLLSLPRKPTRAATVSVWASCILGQPSL
  TP53 V73Afs*76: with Replacement of residues 73 to 147 by AGPCTSSSYTGGPCTSPLLAPVIFCPFPENLPGQLRFPSGLLAFWDSQVCDLHVLPCPQQDVLPTGQDLPCAAVG
  TP53 V73Gfs*50: with Replacement of residues 73 to 121 by GPLHQQLLHRRPLHQPPPGPCHLLSLPRKPTRAATVSVWASCILGQPSL
  TP53 V73Lfs*43: with Replacement of residues 73 to 114 by LHRRPLHQPPPGPCHLLSLPRKPTRAATVSVWASCILGQPSL
  TP53 V73Rfs*51: with Replacement of residues 73 to 122 by RWPLHQQLLHRRPLHQPPPGPCHLLSLPRKPTRAATVSVWASCILGQPSL
  TP53 V73Rfs*76: with Replacement of residues 73 to 147 by RGPCTSSSYTGGPCTSPLLAPVIFCPFPENLPGQLRFPSGLLAFWDSQVCDLHVLPCPQQDVLPTGQDLPCAAVG
  TP53 V73Wfs*50: with Replacement of residues 73 to 121 by WPLHQQLLHRRPLHQPPPGPCHLLSLPRKPTRAATVSVWASCILGQPSL
  TP53 V97Lfs*25: with Replacement of residues 97 to 120 by LPRKPTRAATVSVWASCILGQPSL
  TP53 V97Sfs*26: with Replacement of residues 97 to 121 by SLPRKPTRAATVSVWASCILGQPSL
  TP53 V97Tfs*66: with Replacement of residues 97 to 161 by TAPAPAPSWPLSSSGPFPENLPGQLRFPSGLLAFWDSQVCDLHVLPCPQQDVLPTGQDLPCAAVG
  TP53 W146Ifs*22: with Replacement of residues 146 to 166 by IPHPRPAPASAPWPSTSSHST
  TP53 W146Lfs*23: with Replacement of residues 146 to 167 by LIPHPRPAPASAPWPSTSSHST
  TP53 W146Pfs*19: with Replacement of residues 146 to 163 by PRPAPASAPWPSTSSHST
  TP53 W146Vfs*3: with Replacement of residues 146 to 147 by VG
  TP53 W53Cfs*4: with Replacement of residues 53 to 55 by CVH
  TP53 W53Gfs*70: with Replacement of residues 53 to 121 by GSLKTQVQMKLPECQRLLPPWPLHQQLLHRRPLHQPPPGPCHLLSLPRKPTRAATVSVWASCILGQPSL
  TP53 W53Mfs*4: with Replacement of residues 53 to 55 by MVH
  TP53 W53Yfs*2: with Replacement of residues 53 to 53 by Y
  TP53 W91Cfs*32: with Replacement of residues 91 to 121 by CPCHLLSLPRKPTRAATVSVWASCILGQPSL
  TP53 W91Cfs*52: with Replacement of residues 91 to 141 by CPFPENLPGQLRFPSGLLAFWDSQVCDLHVLPCPQQDVLPTGQDLPCAAVG
  TP53 W91Cfs*57: with Replacement of residues 91 to 146 by CPVIFCPFPENLPGQLRFPSGLLAFWDSQVCDLHVLPCPQQDVLPTGQDLPCAAVG
  TP53 W91Gfs*32: with Replacement of residues 91 to 121 by GPCHLLSLPRKPTRAATVSVWASCILGQPSL
  TP53 W91Vfs*13: with Replacement of residues 91 to 102 by VWASCILGQPSL
  TP53 Y103Efs*23: with Replacement of residues 103 to 124 by ENLTRAATVSVWASCILGQPSL
  TP53 Y103Gfs*44: with Replacement of residues 103 to 145 by GQLRFPSGLLAFWDSQVCDLHVLPCPQQDVLPTGQDLPCAAVG
  TP53 Y103Lfs*42: with Replacement of residues 103 to 143 by LRFPSGLLAFWDSQVCDLHVLPCPQQDVLPTGQDLPCAAVG
  TP53 Y103Lfs*46: with Replacement of residues 103 to 147 by LPGQLRFPSGLLAFWDSQVCDLHVLPCPQQDVLPTGQDLPCAAVG
  TP53 Y103Rfs*19: with Replacement of residues 103 to 120 by RAATVSVWASCILGQPSL
  TP53 Y103Tfs*20: with Replacement of residues 103 to 121 by TRAATVSVWASCILGQPSL
  TP53 Y103Vfs*15: with Replacement of residues 103 to 116 by VSVWASCILGQPSL
  TP53 Y107Sfs*38: with Replacement of residues 107 to 143 by SGLLAFWDSQVCDLHVLPCPQQDVLPTGQDLPCAAVG
  TP53 Y107Tfs*16: with Replacement of residues 107 to 121 by TVSVWASCILGQPSL
  TP53 Y107Tfs*44: with Replacement of residues 107 to 149 by TPLPSTRCFANWPRPALCSCGLIPHPRPAPASAPWPSTSSHST
  TP53 Y107Vfs*13: with Replacement of residues 107 to 118 by VWASCILGQPSL
  TP53 Y126Qfs*18: with Replacement of residues 126 to 142 by QQDVLPTGQDLPCAAVG
  TP53 Y126Sfs*44: with Replacement of residues 126 to 168 by SPLPSTRCFANWPRPALCSCGLIPHPRPAPASAPWPSTSSHST
  TP53 Y126Tfs*44: with Replacement of residues 126 to 168 by TPLPSTRCFANWPRPALCSCGLIPHPRPAPASAPWPSTSSHST
  TP53 Y163Hfs*4: with Replacement of residues 163 to 165 by HST
  TP53 Y163Lfs*18: with Replacement of residues 163 to 179 by LQAVTAHDGGCEALPPP
  TP53 Y163Qfs*17: with Replacement of residues 163 to 178 by QAVTAHDGGCEALPPP
  TP53 Y163Tfs*14: with Replacement of residues 163 to 175 by TAHDGGCEALPPP
  TP53 Y163Tfs*7: with Replacement of residues 163 to 168 by TSSHST
  TP53 Y205Ffs*8: with Replacement of residues 205 to 211 by FACGVFG
  TP53 Y205Ifs*42: with Replacement of residues 205 to 245 by IWMTETLFDIVWWCPMSRLRLALTVPPSTTTTCVTVPAWAA
  TP53 Y205Lfs*4: with Replacement of residues 205 to 207 by LFG
  TP53 Y205Sfs*4: with Replacement of residues 205 to 207 by SFG
  TP53 Y205Tfs*37: with Replacement of residues 205 to 240 by TLFDIVWWCPMSRLRLALTVPPSTTTTCVTVPAWAA
  TP53 Y220Hfs*5: with Replacement of residues 220 to 223 by HFST
  TP53 Y220Lfs*2: with Replacement of residues 220 to 220 by L
  TP53 Y220Mfs*27: with Replacement of residues 220 to 245 by MSRLRLALTVPPSTTTTCVTVPAWAA
  TP53 Y220Rfs*25: with Replacement of residues 220 to 243 by RLRLALTVPPSTTTTCVTVPAWAA
  TP53 Y234Ifs*6: with Replacement of residues 234 to 238 by IQLHV
  TP53 Y234Lfs*4: with Replacement of residues 234 to 236 by LHV
  TP53 Y234Pfs*7: with Replacement of residues 234 to 239 by PLQLHV
  TP53 Y234Qfs*5: with Replacement of residues 234 to 237 by QLHV
  TP53 Y234Sfs*15: with Replacement of residues 234 to 247 by STTTTCVTVPAWAA
  TP53 Y234Tfs*11: with Replacement of residues 234 to 243 by TCVTVPAWAA
  TP53 Y236Tfs*11: with Replacement of residues 236 to 245 by TCVTVPAWAA
Evidence (PubMed): 9125151, 7813439, 20978130, 10653977, 11753428, 10064694, 9704930, 9766574, 9704931, 18940924, 19913028

Members (1): TP53

These steps make up the pathway: Loss of function of TP53 in cancer due to loss of tetramerization ability
Reactome R-HSA-9723905

Part of: Loss of Function of TP53 in Cancer

The physiologically active form of TP53 is homotetramer, which represents a dimer of dimers (Lee et al. 1994, Clore et al. 1994, Jeffrey et al. 1995), with the dimer considered to represent a transient intermediate (Mateau et al. 1998, Mateau et al. 1999, Natan et al. 2009). The tetramerization domain (TD) of TP53 localizes to the C-terminal region and involves amino acid residues 325-355 and is connected to the DNA binding domain (DBD) via a short unstructured region (reviewed in Wang et al 1993). The destabilizing effects of some of the DBD mutations in TP53 can only be observed in the context of the TP53 tetramer, but not in monomeric TP53 (Lubin et al. 2010). A number of nonsense and frameshift truncations result in mutant TP53 proteins that lack the tetramerization domain. In addition, several missense mutations affect the tetramerization domain, some of which, like R342P and L344P, have been shown to impede tetramerization (Chène and Bechter 1999; Lubin et al. 2010). Oligomerization-defective TP53 TD mutants are considered to be complete loss-of-function mutants in terms of their transcriptional activity, without altered specificity, dominant-negative or gain-of-function effects (Chène and Bechter 1999, reviewed in Chène 2001). However, when overexpressed, some missense TD mutants of TP53 can form homotetramers and heterotetramers with the wild type TP53 which are partially functional and some extent of AS, DN and GOF effects may not be excluded for those mutants (Atz et al. 2000, reviewed in Chène 2001). In addition, the synthetic mutant p153(1-320) which consists of the first 320 amino acids and lacks the TD and the C-terminal domain (CTD), while unable to tetramerize, can form stacked oligomers at the recombinant target gene promoter and induce transcription at a low level. Stacked oligomers are formed through interactions that involve amino acid residues outside the TD, which are facilitated by the presence of a target DNA sequence (Stenger et al. 1994). Recombinant TP53 that consists of amino acid residues 83-323 also predominantly exists as a monomer (reviewed in Wang et al. 1994).
Evidence (PubMed): 11420672, 7813439, 10653977, 8035799, 10064694, 19913028